Automatic matches of the figure's words to Homo sapiens gene names (unchecked): KEAP1, SIRT1, FYN, PDK1, PDK2, HDAC3, BAX, GPX4

Caption: Regulation mechanism based on Nrf2 signal pathway. (Created with BioRender.com, accessed on 10 March 2024)
Paper: Potential Targets of Natural Products for Improving Cardiac Ischemic Injury: The Role of Nrf2 Signaling Transduction. Haixia Wang, et al. Molecules. 2024 May;29(9). PMC11085255, F2
Pathway figure: Regulation mechanism based on Nrf2 signal pathway
